Relations of Homo sapiens PVALB in Comparative Toxicogenomics Database, through Pathway Commons
Pathway Commons computed the links between genes from records about chemicals. Many just mean that two genes share a chemical or a treatment in the cited papers.

PVALB has its expression controlled by NOG [PMID 27188386].
PVALB is affected by 2,2',4,4'-Tetrabromodiphenyl ether [PMID 31173147]; CGP 52608 [PMID 28238834]; benzo[a]pyrene [PMID 27901495]; butanal [PMID 26079696]; cocaine [PMID 17075605]; dorsomorphin [PMID 27188386]; methylmercury chloride [PMID 28001369]; phenylmercury acetate [PMID 27188386]; testosterone enanthate [PMID 17440010]; valproic acid [PMID 25979313].
PVALB is in a complex with RORA.